Regulon: BglR2 regulon
Organism: Caulobacter sp. K31
Source: RegPrecise 3
Regulator type: Transcription factor
Regulation mode: repressor
Size: 6 genes in 3 operons
Method: comparative genomics reconstruction; positions are relative to the first gene's start codon
Biological process: Beta-glucosides utilization
Effector: Beta-glucoside; Glucose
Regulator family: LacI
Regulator locus tag: Caul_2141
Regulog: BglR2 - Caulobacterales

Regulated operons:
Operon omp(Bgl)2-thl2-thl3
  Site: AAATGACAACGTTGACATTT at -242 (score 6.4)
  omp(Bgl)2 (Caul_2142): TonB-dependent uoter membrane transporter for beta-glucosides
  thl2 (Caul_2143): tryptophan halogenase, putative
  thl3 (Caul_2144): tryptophan halogenase, putative
Operon bglR2-bglX2
  Sites: AAATGTCAACGTTGTCATTT at -419 (score 6.4); GCATGACATCGTTGTCGTCC at -105 (score 5.9)
  bglR2 (Caul_2141): Transcriptional regulator of beta-glucoside utilization, LacI family
  bglX2 (Caul_2140): Beta-glucosidase (EC 3.2.1.21)
Operon glcT
  Site: GCTTGACAACGTTGTCACCG at -69 (score 5.5)
  glcT (Caul_1420): Predicted glucose transporter in beta-glucoside utilization gene cluster
